Text mining of the figure suggests these Mus musculus genes: Herc1, ras, Mkks

Caption: Working model for the regulation of cell migration by the ubiquitin ligase HERC1. RAS activation by external stimuli provides the anchor for homo- or heterodimerization of RAF proteins (A-RAF, B-RAF, and C-RAF). The activated dimer then phosphorylates and activates the downstream kinase MEK (MEK1/2), which in turn phosphorylates and activates ERK (ERK1/2). HERC1 plays a role in this signaling pathway by regulating C-RAF protein levels. Stress and other stimuli activate the MKKK/MKK3/p38 cascade. HERC1 knockdown increases C-RAF and MKK3 levels, resulting in ERK and p38 activation, which increases cell migration.
Paper: The ubiquitin ligase HERC1 regulates cell migration via RAF-dependent regulation of MKK3/p38 signaling. Leonardo Pedrazza, et al. Sci Rep. 2020;10:824. PMC6972752, F8
Pathway figure: Working model for the regulation of cell migration by the ubiquitin ligase HERC1
